# MYCN-SIRT1 complex

Organism: Homo sapiens
Source: CORUM
Cell line: HEK293 cells
Purification: coimmunoprecipitation
Reference: PMID 21698133

SIRT1 functions as an oncoprotein in N-Myc oncogenesis through forming a transcriptional repressor complex with N-Myc, repressing MKP3 gene transcription and consequently stabilizing N-Myc oncoprotein, and that SIRT1 inhibitors exert anticancer effects against N-Myc-induced neuroblastoma in vitro and in vivo.

Subunits (2):
- SIRT1 (sirtuin 1): NAD-dependent protein deacetylase sirtuin-1
- MYCN (MYCN proto-oncogene, bHLH transcription factor): N-myc proto-oncogene protein

Functions: nucleus; negative regulation of DNA-templated transcription
Disease: The MYCN expression profile is one of the most robust and significant prognostic markers for neuroblastoma outcome. SIRT1 promotes MYCN oncogenesis through a positive feedback loop involving the effects of MKP3 and ERK on MYCN protein stability.
